PRKACA
Sus scrofa, iPTMnet

Note: the organism is that of the substrates

Substrates (phosphorylation sites) (1):
- PRKACA (protein kinase cAMP-activated catalytic subunit alpha): S11 (RLIMS-P); PMID 1460017
